MNXR155980: Dolichol(11subunits)-phosphatemannoseflippase

Reaction: Dolichylphosphate(11subunits)D-mannose (MNXM1092910) [side 1] = Dolichylphosphate(11subunits)D-mannose (MNXM1092910) [side 2]
Mass and charge balanced. Transport between compartments.
Compounds:
- Dolichylphosphate(11subunits)D-mannose (MNXM1092910; biggM:dol11manp)

The same reaction in each source database:
- BiGG DOL11MANPter (Dolichol(11subunits)-phosphatemannoseflippase): Dolichylphosphate(11subunits)D-mannose [endoplasmic reticulum] = Dolichylphosphate(11subunits)D-mannose [cytosol]
